EC 1.1.3.10, pyranose oxidase (SABIO-RK enzyme)
Other names: pyranose:oxygen 2-oxidoreductase; glucose 2-oxidase; pyranose-2-oxidase
Class: Oxidoreductases > Acting on the CH-OH group of donors > With oxygen as acceptor

Reactions measured:
- O2 + D-Glucose <-> 2-Dehydro-D-glucose + H2O2
- O2 + L-Sorbose <-> 5-Dehydro-D-fructose + H2O2
- O2 + 2-Deoxy-D-glucose <-> H2O2 + 2-Deoxy-3-keto-D-glucose
- O2 + alpha-D-Glucose <-> H2O2 + alpha-2-Dehydro-D-glucose
- O2 + beta-D-Glucose <-> H2O2 + beta-2-Dehydro-D-glucose
- O2 + beta-Methyl-D-glucopyranoside <-> H2O2 + 2-Dehydro-beta-D-methylglucoside
- O2 + D-Allose <-> H2O2 + 2-Dehydro-D-allose
- O2 + D-Xylose <-> H2O2 + D-Xylosone
- O2 + Maltose <-> Unknown + H2O2
- O2 + D-Galactose <-> H2O2 + 2-Keto-D-galactose
- O2 + 5-Thioglucose <-> H2O2 + 2-Keto-5-thioglucose
- O2 + D-Gentiobiose <-> H2O2 + 2-Keto-D-gentiobiose
- D-Glucose + Tetrabromo-1,4-benzoquinone <-> 2-Dehydro-D-glucose + Tetrabromohydroquinone
- O2 + D-Mannoheptose <-> H2O2 + 2-Dehydro-D-mannoheptose
- D-Glucose + 2,6-Dichloroindophenol <-> 2-Dehydro-D-glucose + Reduced 2,6-dichlorophenolindophenol
- D-Glucose + Oxidized 2,2'-azino-bis(3-ethylbenzthiazoline-6-sulfonic acid) <-> 2-Dehydro-D-glucose + 2,2'-Azino-bis(3-ethylbenzthiazoline-6-sulfonic acid)
- O2 + D-Glucono-1,5-lactone <-> H2O2 + 2-Dehydro-D-glucono-1,5-lactone
- D-Glucose + 2,6-Dimethyl-1,4-benzoquinone <-> 2-Dehydro-D-glucose + 2,6-Dimethylhydroquinone
- D-Glucose + Methyl-1,4-benzoquinone <-> 2-Dehydro-D-glucose + Methylhydroquinone
- O2 + Melibiose <-> H2O2 + 2-Dehydromelibiose
- O2 + L-Arabinose <-> H2O2 + 2-Dehydro-L-arabinose
- D-Glucose + 1,4-Benzoquinone <-> 2-Dehydro-D-glucose + Hydroquinone
- D-Glucose + Tetrafluoro-1,4-benzoquinone <-> 2-Dehydro-D-glucose + Tetrafluorohydroquinone
- D-Glucose + Tetrachloro-1,4-benzoquinone <-> 2-Dehydro-D-glucose + Tetrachlorohydroquinone